Equation: prostamide F2alpha + [thioredoxin]-disulfide = prostamide H2 + [thioredoxin]-dithiol
Left side:
- prostamide F2alpha [prostaglandin F2α 1-ethanolamide]: CHEBI:53081; formula C22H39NO5, charge 0; SMILES CCCCC[C@H](O)/C=C/[C@@H]1[C@@H](C/C=C\CCCC(=O)NCCO)[C@@H](O)C[C@H]1O
- [thioredoxin]-disulfide: GENERIC:10700; reactive part L-cystine residue (CHEBI:50058, position n/n+3)
Right side:
- prostamide H2 [prostaglandin H2 1-ethanolamide]: CHEBI:53082; formula C22H37NO5, charge 0; SMILES CCCCC[C@H](O)/C=C/[C@@H]1[C@@H](C/C=C\CCCC(=O)NCCO)[C@@H]2C[C@H]1OO2
- [thioredoxin]-dithiol: GENERIC:10698; reactive part L-cysteine residue (CHEBI:29950, position n); reactive part L-cysteine residue (CHEBI:29950, position n+3)
Reaction SMILES (left to right): CCCCC[C@H](O)/C=C/[C@@H]1[C@@H](C/C=C\CCCC(=O)NCCO)[C@@H](O)C[C@H]1O.*N[C@@H](CSSC[C@H](N*)C(*)=O)C(*)=O>>CCCCC[C@H](O)/C=C/[C@@H]1[C@@H](C/C=C\CCCC(=O)NCCO)[C@@H]2C[C@H]1OO2.*N[C@@H](CS)C(*)=O.*N[C@@H](CS)C(*)=O
Status: approved, chemically balanced.

Enzymes curated in Swiss-Prot (11 proteins, 11 organisms):
- Mus musculus (Mouse): Prxl2b (Q9DB60; experimental; PMID:18006499)
- Sus scrofa (Pig): PRXL2B (A9CQL8; experimental; PMID:18006499)
- Aquarana catesbeiana (American bullfrog) (Rana catesbeiana): prxl2b (C1C416; by similarity)
- Bos taurus (Bovine): PRXL2B (Q58CY6; by similarity)
- Danio rerio (Zebrafish) (Brachydanio rerio): prxl2b (Q6NV24; by similarity)
- Homo sapiens (Human): PRXL2B (Q8TBF2; by similarity)
- Pongo abelii (Sumatran orangutan) (Pongo pygmaeus abelii): PRXL2B (Q5R7S9; by similarity)
- Rattus norvegicus (Rat): Prxl2b (D3ZVR7; by similarity)
- Salmo salar (Atlantic salmon): prxl2b (B5X9L9; by similarity)
- Xenopus laevis (African clawed frog): prxl2b (Q6AZG8; by similarity)
- Xenopus tropicalis (Western clawed frog) (Silurana tropicalis): prxl2b (Q28IJ3; by similarity)

Literature: PMID:17721551, PMID:18006499, PMID:16150817

Enzyme classification: EC 1.11.1.20, prostamide/prostaglandin F2alpha synthase
Rhea entry RHEA:26373.
